[(1R,2R,3S,4S)-4-{5-cyano-4-oxo-3H-pyrrolo[2,3-d]pyrimidin-7-yl}-2,3-dihydroxycyclopentyl]methyl phosphate (cpd23736) in ModelSEED biochemistry

formula C12H10N4O8P, charge -3, mass 372.0; SMILES N#Cc1cn([C@H]2O[C@H](COP(=O)([O-])[O-])[C@@H](O)[C@H]2O)c2[n-]cnc(=O)c12; InChIKey CLMKHEIGWLOFAG-PPSWKLDYSA-K

MetaCyc CPD-13097

Consumed in:
- NADP + NH3 + [(1R,2R,3S,4S)-4-{5-cyano-4-oxo-3H-pyrrolo[2,3-d]pyrimidin-7-yl}-2,3-dihydroxycyclopentyl]methyl phosphate <=> NADPH + H+ + 5-phospho-alpha-D-ribose-1-preQ0 (rxn22469, EC 1.7.1.-)
- GTP + L-Aspartate + [(1R,2R,3S,4S)-4-{5-cyano-4-oxo-3H-pyrrolo[2,3-d]pyrimidin-7-yl}-2,3-dihydroxycyclopentyl]methyl phosphate <=> Phosphate + GDP + H+ + 2-({5-cyano-7-[(1S,2S,3R,4R)-2,3-dihydroxy-4-[(phosphonatooxy)methyl]cyclopentyl]-3H,4H-pyrrolo[2,3-d]pyrimidin-4-yl}amino)butanedioate (rxn22470, EC 6.3.4.-)